A KEGG ortholog group

Functional classification
KEGG Orthology (KO) > Brite Hierarchies > Protein families: genetic information processing > Transcription factors
Transcription factors > Prokaryotic type > Helix-turn-helix > LacI family

The ortholog described above: LacI family transcriptional regulator, sucrose operon repressor
KEGG ortholog K03484
Symbol: scrR

Cross-references
COG: COG1609
